*Glycerolipid Metabolism in Trypanosoma cruzi Dm28c
Subsystem of iIS312_Epimastigote, a genome-scale metabolic model of Trypanosoma cruzi Dm28c. It holds 2 reactions and 2 genes.

- D-Glyceraldehyde + H+ + Nicotinamide adenine dinucleotide - reduced ⇌ Glycerol + Nicotinamide adenine dinucleotide in the cytosol. Alcohol dehydrogenase (glycerol) (EC 1.1.1.72, 1.1.1.21), encoded by TCDM_02375. Rhea 30029, 30027; KEGG R01036; MetaNetX MNXR95709.
- ATP C10H12N5O13P3 + Dihydroxyacetone → ADP C10H12N5O10P2 + Dihydroxyacetone phosphate + H+ in the cytosol. Dihydroxyacetone kinase (EC 2.7.1.29), encoded by TCDM_00153. Rhea 15776, 15774; KEGG R01011; MetaNetX MNXR97361.